Aminoacyl-tRNA Synthetases: Connecting Nutrient Status to Angiogenesis through the Unfolded Protein Response
Aminoacyl-tRNA Synthetases: Connecting Nutrient Status to Angiogenesis through the Unfolded Protein Response. Karen M. Lounsbury, et al. Arterioscler Thromb Vasc Biol. ;36(4):582-583. PMC4807867, F1

Nutrient stress or loss of TARS activity leads to an increase in unfolded proteins which promotes the activation of PERK (protein kinase RNA-like endoplasmic reticulum kinase) in the ER membrane. PERK transduces the signal through phosphorylation of eukaryotic initiation factor 2α (eiF2α) and activating transcription factor 4 (ATF4) translation. ATF4 induces the transcription of genes important in protein degradation, translation and autophagy. Extended UPR activity leads to apoptosis. Castranova et al. made a direct link between loss of TARS synthetase activity and induction of angiogenesis through an ATF4-VEGF pathway. A separate pathway includes secretion of TARS and angiogenic signaling that is independent of TARS synthetase activity.

Candidate Homo sapiens genes, from OCR of the figure and alias matching: ATF4, VEGFC, PGF, VEGFD, EIF2AK3, VEGFB, EIF2A, VEGFA
